A KEGG ortholog group

Pathways
Tight junction (map04530)

Name of this ortholog: synaptopodin
KEGG ortholog K21112
Symbol: SYNPO

Genes in model organisms
Homo sapiens (human): SYNPO
Mus musculus (house mouse): Synpo
Rattus norvegicus (rat): Synpo
Danio rerio (zebrafish): synpo

References
Mundel P et al. Synaptopodin: an actin-associated protein in telencephalic dendrites and renal podocytes. J Cell Biol 139:193-204 (1997) PMID:9314539
